One subsystem of hp26695 (BioModels MODEL2404260001), a genome-scale metabolic model of an unnamed organism: 13 reactions and 7 genes.
The model assigns no subsystems; reactions are grouped by the KEGG pathway of their KEGG reaction, so a group may be only a fragment of its pathway.

1. Mannose 1 phosphate guanylyltransferase, EC 2.7.7.13
   D-Mannose 1-phosphate + GTP C10H12N5O14P3 -> GDP-D-mannose + Diphosphate  (cytosol)
   Genes: HP0043

2. GDP-D-mannose dehydratase, EC 4.2.1.47
   GDP-D-mannose -> GDP-4-dehydro-6-deoxy-D-mannose + H2O  (cytosol)
   Genes: gmd

3. GDP-L-fucose synthase, EC 1.1.1.271
   GDP-4-dehydro-6-deoxy-D-mannose + H+ + NADPH -> GDP-L-fucose + NADP+  (cytosol)
   Genes: fcl

4. Fucose-1-phosphate guanylyltransferase, EC 2.7.7.30
   L-Fucose 1-phosphate + GTP C10H12N5O14P3 <-> GDP-L-fucose + Diphosphate  (cytosol)

5. Phosphomannomutase, EC 5.4.2.8
   D-Mannose 1-phosphate <-> D-Mannose 6-phosphate  (cytosol)
   Genes: HP1275

6. L-fucose isomerase, EC 5.3.1.25, 5.3.1.3
   L-Fucose <-> L-fuculose  (cytosol)

7. L-fuculokinase, EC 2.7.1.51
   ATP C10H12N5O13P3 + L-fuculose -> ADP C10H12N5O10P2 + L-Fuculose 1-phosphate + H+  (cytosol)

8. L-fuculose 1-phosphate aldolase, EC 4.1.2.17
   L-Fuculose 1-phosphate <-> L-Lactaldehyde + Dihydroxyacetone phosphate  (cytosol)
   Genes: HP0112

9. Triose-phosphate isomerase, EC 5.3.1.1
   Dihydroxyacetone phosphate <-> Glyceraldehyde 3-phosphate  (cytosol)
   Genes: tpiA

10. Allose kinase, EC 2.7.1.55
   D-Allose + ATP C10H12N5O13P3 -> D-Allose 6-phosphate + ADP C10H12N5O10P2 + H+  (cytosol)

11. Allose 6-phosphate isomerase, EC 5.3.1.-
   D-Allose 6-phosphate <-> Allulose 6-phosphate  (cytosol)
   Genes: HP0574

12. Allulose 6-phosphate epimerase, EC 5.1.3.-
   Allulose 6-phosphate <-> D-Fructose 6-phosphate  (cytosol)

13. Fucokinase, EC 2.7.1.52
   ATP C10H12N5O13P3 + L-Fucose -> L-Fucose 1-phosphate + ADP C10H12N5O10P2 + H+  (cytosol)

Subsystem: Fructose and mannose metabolism